Data on one enzyme class from the literature (BRENDA)
Reaction: S-adenosyl-L-methionine + 7-[(3S)-3-amino-3-(methoxycarbonyl)propyl]wyosine37 in tRNAPhe + CO2 = S-adenosyl-L-homocysteine + wybutosine37 in tRNAPhe

Natural substrates and products:
- S-adenosyl-L-methionine + 7-[(3S)-3-amino-3-(methoxycarbonyl)propyl]wyosine37 in tRNAPhe + CO2 -> S-adenosyl-L-homocysteine + wybutosine37 in tRNAPhe; Saccharomyces cerevisiae, Saccharomyces cerevisiae BY4742 [de Crecy-Lagard 2010]
- S-adenosyl-L-methionine + 7-[(3S)-3-amino-3-(methoxycarbonyl)propyl]wyosine72 in tRNAPhe + CO2 -> S-adenosyl-L-homocysteine + wybutosine in tRNAPhe; Saccharomyces cerevisiae, Saccharomyces cerevisiae BY4742 [Suzuki 2009]
- S-adenosyl-L-methionine + 7-[(3S)-3-amino-3-(methoxycarbonyl)propyl]wyosine72 in tRNAPhe + CO2 -> S-adenosyl-L-homocysteine + wybutosine in tRNAPhe (the enzyme attaches both the methyl and methoxycarbonyl groups to the aminocarboxyl side chain, to complete wybutosine formation); Saccharomyces cerevisiae, Saccharomyces cerevisiae BY4742 [Kato 2011]

Substrates and products:
- S-adenosyl-L-methionine + 7-[(3S)-3-amino-3-(methoxycarbonyl)propyl]wyosine-187 in tRNAPhe + CO2 -> S-adenosyl-L-homocysteine + wybutosine-187 in tRNAPhe; Saccharomyces cerevisiae, Saccharomyces cerevisiae BY4742 [Noma 2006]
- S-adenosyl-L-methionine + 7-[(3S)-3-amino-3-carboxypropyl]wyosine72 in tRNAPhe -> S-adenosyl-L-homocysteine + wybutosine-72 in tRNAPhe (the enzyme catalyzes methylation of the carboxyl group of the methionine moiety in wybutosine-72 to convert it to wybutosine-58); Saccharomyces cerevisiae, Saccharomyces cerevisiae BY4742 [Noma 2006]

Cofactors:
- S-adenosyl-L-methionine; Saccharomyces cerevisiae [Noma 2006, Suzuki 2009]

Function:
- metabolism (the enzyme catalyzes the final step of wybutosine biosynthesis); Saccharomyces cerevisiae [Suzuki 2009]

Variants:
- DELTATYW4C (inactive); Saccharomyces cerevisiae [Suzuki 2009]
- R88A (inactive); Saccharomyces cerevisiae [Suzuki 2009]

Subunits:
- monomer (1 * 72430, sedimentation velocity analytical ultracentrifugation); Saccharomyces cerevisiae [Suzuki 2009]
- monomer (1 * 80022, calculated from amino acid sequence); Saccharomyces cerevisiae [Suzuki 2009]

Molecular weight:
- 72430 Da (1 * 72430, sedimentation velocity analytical ultracentrifugation); Saccharomyces cerevisiae [Suzuki 2009]
- 80022 Da (1 * 80022, calculated from amino acid sequence); Saccharomyces cerevisiae [Suzuki 2009]

Crystal structure:
- sitting drop vapor diffusion method, using 200 mM ammonium citrate (pH 7.0), 10 mM HEPES (pH 7.5), 20% (w/v) PEG3350, 20 mM sodium citrate, and 1% (v/v)2-propanol; Saccharomyces cerevisiae [Suzuki 2009]

Cloning:
- expressed in Escherichia coli BL21(DE3) cells; Saccharomyces cerevisiae [Suzuki 2009]

Purification:
- Ni2+-chelating column chromatography; Saccharomyces cerevisiae [Noma 2006]
- Superdex 200 gel filtration; Saccharomyces cerevisiae [Suzuki 2009]

Enzyme: EC 2.3.1.231: tRNAPhe {7-[3-amino-3-(methoxycarbonyl)propyl]wyosine37-N}-methoxycarbonyltransferase.
Class: Transferases > Acyltransferases > Transferring groups other than aminoacyl groups
Synonyms: tRNA-yW synthesizing enzyme 4, tRNA-yW synthesizing enzyme-4, TYW4
MetaCyc pathways: wybutosine biosynthesis
Protein:
- Saccharomyces cerevisiae, Saccharomyces cerevisiae BY4742 [Noma 2006, de Crecy-Lagard 2010, Kato 2011]
- PPM2 (Q08282); Saccharomyces cerevisiae, Saccharomyces cerevisiae BY4742 [Suzuki 2009]
Names used:
- tRNA-yW synthesizing enzyme 4; Saccharomyces cerevisiae [Noma 2006]
- tRNA-yW synthesizing enzyme-4; Saccharomyces cerevisiae [Kato 2011]
- TYW4; Saccharomyces cerevisiae [Noma 2006, de Crecy-Lagard 2010, Kato 2011]
- TYW4 (formerly referred to as PPM2); Saccharomyces cerevisiae [Suzuki 2009]

References:
[Noma 2006] Noma, A.; Kirino, Y.; Ikeuchi, Y.; Suzuki, T. Biosynthesis of wybutosine, a hyper-modified nucleoside in eukaryotic phenylalanine tRNA (2006), EMBO J., 25, 2142-2154.
[de Crecy-Lagard 2010] de Crecy-Lagard, V.; Brochier-Armanet, C.; Urbonavicius, J.; Fernandez, B.; Phillips, G.; Lyons, B.; Noma, A.; Alvarez, S.; Droogmans, L.; Armengaud, J.; Grosjean, H. Biosynthesis of wyosine derivatives in tRNA: an ancient and highly diverse pathway in Archaea (2010), Mol. Biol. Evol., 27, 2062-2077.
[Suzuki 2009] Suzuki, Y.; Noma, A.; Suzuki, T.; Ishitani, R.; Nureki, O. Structural basis of tRNA modification with CO2 fixation and methylation by wybutosine synthesizing enzyme TYW4 (2009), Nucleic Acids Res., 37, 2910-2925.
[Kato 2011] Kato, M.; Araiso, Y.; Noma, A.; Nagao, A.; Suzuki, T.; Ishitani, R.; Nureki, O. Crystal structure of a novel JmjC-domain-containing protein, TYW5, involved in tRNA modification (2011), Nucleic Acids Res., 39, 1576-1585.